Inactivation (MetaCyc pathway class)

ModelSEED biochemistry holds 108 reactions in this class.

Broader classes: Activation/Inactivation/Interconversion

Narrower classes: Gibberellin Degradation; Gibberellin Inactivation; Indole-3-acetate Inactivation

Pathways whose reactions all fall in this class (18):
- brassinosteroids inactivation (11 reactions)
- ecdysteroid metabolism (arthropods) (5 reactions)
- gibberellin inactivation I (2β-hydroxylation) (10 reactions)
- gibberellin inactivation II (methylation) (4 reactions)
- gibberellin inactivation III (epoxidation) (15 reactions)
- indole-3-acetate inactivation I (6 reactions)
- indole-3-acetate inactivation II (6 reactions)
- indole-3-acetate inactivation III (7 reactions)
- indole-3-acetate inactivation IV (7 reactions)
- indole-3-acetate inactivation IX (8 reactions)
- indole-3-acetate inactivation V (4 reactions)
- indole-3-acetate inactivation VI (7 reactions)
- indole-3-acetate inactivation VII (8 reactions)
- indole-3-acetate inactivation VIII (9 reactions)
- indole-3-acetate inactivation VIII (10 reactions)
- jasmonoyl-L-isoleucine inactivation (8 reactions)
- superpathway of indole-3-acetate conjugate biosynthesis (17 reactions)
- tuberonate glucoside biosynthesis (6 reactions)